Nitric Oxide in Brain Ischemia and Reperfusion
Roles of Nitric Oxide in Brain Ischemia and Reperfusion. Yijie Wang, et al. Int J Mol Sci. 2022 Apr;23(8):4243. PMC9028809, F2

The NO signaling pathway, resulting in neuronal cell death during brain ischemia and reperfusion. During brain I/R, NMDAR forms a complex with nNOS through PSD95, resulting in nNOS activation and NO synthesis [,,,]. NO produced by nNOS activates c-Src through phosphorylation to inhibit the activity of NMDAR []. NO also phosphorylates downstream signaling molecules, including ASK, MLK3, and p38, which subsequently activates their downstream signaling proteins and finally stimulates the cell apoptosis pathway, resulting in cell death [,,,,]. NO activates CaMKII through S-nitrosylation, resulting in neuronal damage []. NMDAR, N-methyl-D-aspartate receptor; nNOS, neuronal NOS; PSD95, postsynaptic density protein 95; ASK, apoptosis signal-regulating kinase; MLK3, mixed linage kinase 3; CaMKII, Ca2+/calmodulin-dependent protein kinase II; MKK4/7, mitogen-activated protein kinase kinase 4/7; JNK3, c-jun N-terminal kinase 3. Reproduced with permission from the European Review for Medical and Pharmacological Sciences, 2019, 23, 7674–7683. Copyright © 2022 Eur Rev Med Phamarcol Sci.

Automatic matches of the figure's words to Homo sapiens gene names (unchecked): SRC, DLG4, DBF4, GRIN1, GRIN2A, GRIN2B, GRIN2C, GRIN2D, GRIN3A, GRIN3B, MAP3K11, MAP2K4, MAPK10, CAMK2G, CRK, MAPK14, MAPK1, AIMP2, GRAP2, AHSA1, POLDIP2, MAPK11, MAPK12, MAPK13, MAPKAPK2
